Ube2k (MGI:MGI:1858216)
Organism: Mus musculus
Type: Gene Ontology causal activity model

Annotated activities:
- Ube2k acts causally upstream of or within intrinsic apoptotic signaling pathway in response to endoplasmic reticulum stress [sequence orthology: GO_REF:0000008]
- Ube2k acts causally upstream of or within regulation of proteasomal ubiquitin-dependent protein catabolic process [direct assay: PMID 18710920]
- Ube2k has ubiquitin conjugating enzyme activity [sequence orthology: GO_REF:0000008]
Other statements:
- Ube2k (located in cytoplasm) [direct assay: PMID 18511602]
- Ube2k (located in filopodium tip) [direct assay: PMID 18511602]
- Ube2k (located in nucleus) [direct assay: PMID 18511602]